Reaction: melibiose + H2O = beta-D-galactose + beta-D-glucose
Mass and charge balanced.

The same reaction in each source database:
- ModelSEED: H2O + Melibiose = beta-D-Glucose + beta D-Galactose

Names: Alpha-galactosidase; rxn172_v; alpha-galactosidase
EC numbers: 3.2.1.22 (alpha-galactosidase)
Source identifiers: ModelSEED rxn33339
MetaNetX MNXR180299
